Normal response, disruption and partial restoration of the cholinergic anti-inflammatory response
The α7-nicotinic receptor is upregulated in immune cells from HIV-seropositive women: consequences to the cholinergic anti-inflammatory response. Manuel Delgado-Vélez, et al. Clin Transl Immunology. 2015 Dec;4(12):e53. PMC4685439, F8

Normal response, disruption and partial restoration of the cholinergic anti-inflammatory response. (a) The cholinergic anti-inflammatory pathway promotes homeostasis by decreasing inflammation through the release of ACh and subsequent interaction with the macrophages' α7. (b) gp120IIIB exposure promotes α7 upregulation in macrophages and ACh addition does not reduce inflammation. (c) Bupropion partially restores the cholinergic anti-inflammatory response by reducing some chemokines but not ILs.

Candidate Homo sapiens genes, from OCR of the figure and alias matching: SMC3, FGFR3, ITIH4, CTAA1, LNPEP, SERPINB6, HACD1, CAP1, SORBS1, BRD4, CAP2, COMMD3
